FGA: pathway-derived functional interactions
Reactome functional interaction network. Organism: Homo sapiens.

- FGA acts on [activation, catalysis, inhibition, shared input] F2.
- FGA acts on [activation] CHUK, F13B, IKBKB, IKBKG, SNAP23.
- FGA acts on and is acted on by [activation, catalysis, same complex, shared input] FAM20C.
- FGA acts on and is acted on by [activation, catalysis] F13A1.
- FGA acts on and is inhibited (-) by [activation, inhibition] PROC, SERPINA5, SERPINC1, SERPIND1, SERPINE2.
- FGA is acted on by [activation] FAM20A.
- FGA is acted on by [catalysis, same complex, shared input] SRC.
- FGA is acted on by [catalysis] PLAT, PTPN1.
- FGA is acted on by [expression control] CEBPA, USF1, USF2.
- FGA is functionally linked, without direction, to [same complex, shared input] APBB1IP, BCAR1, BTK, CRK, CSK, GRB2, IRAK1, IRAK2, IRAK4, ITGA2B, ITGA5, ITGAD, ITGAM, ITGAV, ITGAX, ITGB1, ITGB2, ITGB3, LY96, MYD88, PLAU, PLAUR, PTK2, RAP1A, RAP1B, SOS1, SYK, TIRAP, TLN1, TLR4, TRAF6.
- FGA is functionally linked, without direction, to [same complex] FGB, FGG, VCL.
- FGA is functionally linked, without direction, to [shared input] PLG.
- FGA is inhibited by (-) [inhibition] CPB2, IRAK3, SIGIRR, SOCS1.